Reaction: Phosphatidylethanolamine(18:0/20:4(5Z,8Z,11Z,14Z)) + H2O = (5Z,8Z,11Z,14Z)-eicosatetraenoate + 1-octadecanoyl-sn-glycero-3-phosphoethanolamine
Not balanced or not checked.

The same reaction in each source database:
- BiGG: H+ + Arachidonic acid + 1-Acyl-sn-glycero-3-phosphoethanolamine (n-C18:0) = H2O H2O + Phosphatidylethanolamine(18:0/20:4(5Z,8Z,11Z,14Z))

Names: Phospholipase A2 (18:0/20:4(5Z,8Z,11Z,14Z)) (phosphatidylethanolamine)

Source identifiers: BiGG PLA2PE_STC_ARA_c
MetaNetX MNXR161019
